Reaction: ATP:(R)-mevalonate 5-phosphotransferase
KEGG reaction R02245

Equation
ATP + (R)-Mevalonate <=> ADP + (R)-5-Phosphomevalonate

Compounds
  ATP (C00002, C10H16N5O13P3)
  ADP (C00008, C10H15N5O10P2)
  (R)-Mevalonate (C00418, C6H12O4)
  (R)-5-Phosphomevalonate (C01107, C6H13O7P)

Substrate-product pairs
  ATP / ADP (RC00002)
  (R)-Mevalonate / (R)-5-Phosphomevalonate (RC00017)

Pathways
  Terpenoid backbone biosynthesis (map00900)
  Metabolic pathways (map01100)
  Biosynthesis of secondary metabolites (map01110)

Modules
  C5 isoprenoid biosynthesis, mevalonate pathway (M00095)
  C5 isoprenoid biosynthesis, mevalonate pathway, archaea (M00849)

Enzymes
  mevalonate kinase (EC 2.7.1.36)

Orthologs
  mevalonate kinase (MVK, mvaK1, K00869): human MVK; budding yeast ERG12; Arabidopsis MK

Cross-references
  RHEA: 17068
